Exosc3 (MGI:MGI:1913612)
Organism: Mus musculus
Type: Gene Ontology causal activity model

Annotated activities:
- Exosc3 acts causally upstream of or within positive regulation of isotype switching [PMID 21255825]